# Ciramadol (USAN/INN)
KEGG drug D03523

Properties:
- Formula: C15H23NO2
- Exact mass: 249.1729
- Mol weight: 249.35

Efficacy:
- Analgesic

Comment:
- an opioid agonist/antagonist
- Chemical structure group: DG01995

Cross-references:
- CAS: 63269-31-8
- PubChem: 17397656
- LigandBox: D03523
- NIKKAJI: J19.294E
